Pathway: L-isoleucine biosynthesis
Organism: Sorangium cellulosum (strain So ce56) (Polyangium cellulosum (strain So ce56))

Class: Amino-acid biosynthesis

Sub-pathway: L-isoleucine from 2-oxobutanoate
Step 2 of 4: Ketol-acid reductoisomerase (NADP(+)), gene ilvC (sce3732), UniProt A9GW78, EC 1.1.1.86
  (2R)-2,3-dihydroxy-3-methylbutanoate + NADP(+) = (2S)-2-acetolactate + NADPH + H(+) [RHEA:22068]
  (2R,3R)-2,3-dihydroxy-3-methylpentanoate + NADP(+) = (S)-2-ethyl-2-hydroxy-3-oxobutanoate + NADPH + H(+) [RHEA:13493]
  Cofactors: Mg(2+)
  Evidence for the pathway: by sequence model
